Protopanaxadiol (cpd31294) in ModelSEED biochemistry

formula C30H52O3, charge 0, mass 460.3916; SMILES CC(C)=CCCC(C)(O)[C@H]1CC[C@]2(C)[C@@H]1[C@H](O)C[C@@H]1[C@@]3(C)CC[C@H](O)C(C)(C)[C@@H]3CC[C@]12C; InChIKey PYXFVCFISTUSOO-HKUCOEKDSA-N

Synonyms: (20S)-protopanaxadiol; (20S)-protopanaxadiol-type ginsenoside aglycone; (20S)-Protopanaxadiol; (3beta,12beta)-dammar-24-ene-3,12,20-triol; Dammar-24-ene-3beta,12beta,20-triol

KEGG C20715; MetaCyc CPD-15449

Formed in:
- NADPH + O2 + H+ + Dammarenediol II => H2O + NADP + Protopanaxadiol (rxn40311, EC 1.14.13.183)
- O2 + Reduced flavin + Dammarenediol II <=> H2O + H+ + Flavin + Protopanaxadiol (rxn42103, EC 1.14.14.120)
- 2 H2O + 20(S)-ginsenoside Rg3 => 2 D-Glucose + Protopanaxadiol (rxn47079)
- H2O + ginsenoside Rh2 => D-Glucose + Protopanaxadiol (rxn48212)
Consumed in:
- NADPH + O2 + H+ + Protopanaxadiol => H2O + NADP + Protopanaxatriol (rxn40346, EC 1.14.13.184)
- UDP-glucose + Protopanaxadiol <=> UDP + H+ + ginsenoside Rh2 (rxn42926, EC 2.4.1.dt)
- O2 + Reduced flavin + Protopanaxadiol <=> H2O + H+ + Flavin + Protopanaxatriol (rxn43830, EC 1.14.14.121)
- UDP-glucose + Protopanaxadiol <=> UDP + H+ + (3beta,12beta)-3,12-dihydroxydammar-24-en-20-yl beta-D-glucopyranoside (rxn48519)